Organism: Homo sapiens

Regulation collected from pathway and interaction resources:
MARK4 (MAP/microtubule affinity-regulating kinase 4) acts on [this gene product] [HPRD, PhosphoPoint, SPIKE; PMID 14676191, 17145710]
PRKCI (Protein kinase C iota type) acts on [this gene product] [HPRD, PhosphoPoint, SPIKE; PMID 14676191, 17145710]
PRKCG (Protein kinase C gamma type) acts on [this gene product] [HPRD, PhosphoPoint; PMID 14676191]
Signalling regulators without a cited paper, each activates [this gene product]: CLK1 [Wang]
FOXP3 (Forkhead box protein P3) regulates transcription of [this gene product] [HTRIdb; PMID 20554955]
Binding partners, no direction known: ARID5A [HuRI, IntAct; PMID 25416956, 32296183]; DAXX [HuRI, IntAct; PMID 27107012, 32296183]; HOXB9 [HuRI, IntAct; PMID 25416956, 32296183]; LENG1 [HPRD, SPIKE; PMID 16169070, 16713569]; LMO3 [HuRI, IntAct; PMID 27107012, 32296183]; LNX1 [HuRI, IntAct; PMID 27107012, 32296183]; METTL17 [HINT, HuRI, IntAct; PMID 26871637, 25416956, 29892012, 32296183]; MRPL11 [HuRI, IntAct; PMID 25416956, 32296183]; MSI1 [HPRD, SPIKE; PMID 16169070, 16713569]; PARD3 [HPRD, SPIKE; PMID 14676191, 17145710]; PARD6B [HPRD, SPIKE; PMID 14676191, 17145710]; PNMA5 [HuRI, IntAct; PMID 25416956, 32296183]; PNMA6A [HINT, HPRD, HuRI, IntAct, Lit-BM-17, SPIKE; PMID 33961781, 16169070, 25416956, 32296183, 14676191, 17145710]; PRPF31 [HINT, HuRI, IntAct; PMID 25910212, 25416956, 27107012, 32296183]; PSMA1 [HuRI, IntAct; PMID 25416956, 32296183]; RTP5 [HuRI, IntAct; PMID 25416956, 32296183]; RUSC1 [HuRI, IntAct; PMID 25416956, 31515488, 32296183]; SCNM1 [HuRI, IntAct; PMID 25416956, 27107012, 32296183]; SDCBP [HuRI, IntAct; PMID 25416956, 27107012, 32296183]; SEMA4C [HuRI, IntAct; PMID 25416956, 32296183]; SH2D4A [HuRI, IntAct; PMID 25416956, 32296183]; SNRPB [HuRI, IntAct; PMID 25416956, 32296183]; SPG7 [HuRI, IntAct; PMID 21516116, 25416956, 32296183]; TNNI1 [HuRI, IntAct; PMID 25416956, 32296183]; TNNT1 [HPRD, SPIKE; PMID 16169070, 16713569]; UBQLN4 [HPRD, SPIKE; PMID 16713569]; ZCCHC12 [HINT, HuRI, IntAct; PMID 25910212, 33961781, 25416956, 32296183]; ZNF581 [HuRI, IntAct; PMID 25416956, 27107012, 32296183]

Intercellular roles and location: intracellular

Target: PNMA1
Identifier: Q8ND90
Protein name: Paraneoplastic antigen Ma1